Organism: Homo sapiens
Source: PhosphoSitePlus regulatory sites

Modified sites with a known effect (1):
- S538 phosphorylation: VYNDSRVsPVSENQV | domain UCH | function: molecular association, regulation | protein binding: STING (induced) | PMID 28254948

Protein: USP21 (ubiquitin specific peptidase 21)
Protein type: DEUBIQUITINASE; EC 3.4.19.12; Protease; Ubiquitin conjugating system; Ubiquitin-specific protease
UniProt: Q9UK80
